# Glutamate (made or released through SLC17A7+GLS2)
Organism: Homo sapiens

Receptors in cell-cell communication lists:
GRIA1 (Glutamate receptor 1): listed by CellPhoneDB v5; Signaling by Glutamate; ligand-receptor
GRIA2 (Glutamate receptor 2): listed by CellPhoneDB v5; Signaling by Glutamate; ligand-receptor
GRIA3 (Glutamate receptor 3): listed by CellPhoneDB v5; Signaling by Glutamate; ligand-receptor
GRIA4 (Glutamate receptor 4): listed by CellPhoneDB v5; Signaling by Glutamate; ligand-receptor
GRIK1 (Glutamate receptor ionotropic, kainate 1): listed by CellPhoneDB v5; Signaling by Glutamate; ligand-receptor
GRIK1+GRIK4: listed by CellPhoneDB v5; Signaling by Glutamate; ligand-receptor
GRIK1+GRIK5: listed by CellPhoneDB v5; Signaling by Glutamate; ligand-receptor
GRIK2 (Glutamate receptor ionotropic, kainate 2): listed by CellPhoneDB v5; Signaling by Glutamate; ligand-receptor
GRIK2+GRIK4: listed by CellPhoneDB v5; Signaling by Glutamate; ligand-receptor
GRIK2+GRIK5: listed by CellPhoneDB v5; Signaling by Glutamate; ligand-receptor
GRIK3 (Glutamate receptor ionotropic, kainate 3): listed by CellPhoneDB v5; Signaling by Glutamate; ligand-receptor
GRIK3+GRIK4: listed by CellPhoneDB v5; Signaling by Glutamate; ligand-receptor
GRIK3+GRIK5: listed by CellPhoneDB v5; Signaling by Glutamate; ligand-receptor
GRIN1+GRIN2A: listed by CellPhoneDB v5; Signaling by Glutamate; ligand-receptor
GRIN1+GRIN2B: listed by CellPhoneDB v5; Signaling by Glutamate; ligand-receptor
GRIN1+GRIN2C: listed by CellPhoneDB v5; Signaling by Glutamate; ligand-receptor
GRIN1+GRIN2D: listed by CellPhoneDB v5; Signaling by Glutamate; ligand-receptor
GRM1 (Metabotropic glutamate receptor 1): listed by CellPhoneDB v5; Signaling by Glutamate; ligand-receptor
GRM2 (Metabotropic glutamate receptor 2): listed by CellPhoneDB v5; Signaling by Glutamate; ligand-receptor
GRM3 (Metabotropic glutamate receptor 3): listed by CellPhoneDB v5; Signaling by Glutamate; ligand-receptor
GRM4 (Metabotropic glutamate receptor 4): listed by CellPhoneDB v5; Signaling by Glutamate; ligand-receptor
GRM5 (Metabotropic glutamate receptor 5): listed by CellPhoneDB v5; Signaling by Glutamate; ligand-receptor
GRM6 (Metabotropic glutamate receptor 6): listed by CellPhoneDB v5; Signaling by Glutamate; ligand-receptor
GRM7 (Metabotropic glutamate receptor 7): listed by CellPhoneDB v5; Signaling by Glutamate; ligand-receptor
GRM8 (Metabotropic glutamate receptor 8): listed by CellPhoneDB v5; Signaling by Glutamate; ligand-receptor